SynGO synapse annotation of Drp2
GO-CAM causal activity model. Organism: Rattus norvegicus.
Rationale: Fig. 4: biochemical purification of postsynaptic density (PSD) fraction indicates that DRP2 is associated to PSD. Fig 6: Costaining of DRP2 and PSD-95 on brain slices indicates that DRP2 colocalize with PSD-95.. Experimental description: PSD preparation was made by rat brain. This experiment if featured in Fig. 4. Costaining of DRP2 and PSD-95 on brain slices was made in rat brain. This experiment if featured in Fig. 6. Literal from M&M "Subcellular Fractionation and Western Blotting Fractionation of rat brain homogenates was as previously described" "Immunohistochemistry Adult rat brains were fixed by perfusion with 4% paraformaldehyde followed by postfixing overnight."
Gene products: Drp2

Annotated activities:
1. activity of Drp2 [cell fractionation, confocal microscopy, immunodetection assay, qualitative western immunoblotting: PMID 11083927]
   occurs in: postsynaptic density (part of glutamatergic synapse (part of brain)) [PMID 11083927]